(R)-pantothenate biosynthesis in Bradyrhizobium diazoefficiens (strain JCM 10833 / BCRC 13528 / IAM 13628 / NBRC 14792 / USDA 110)

Class: Cofactor biosynthesis

Sub-pathway: (R)-pantoate from 3-methyl-2-oxobutanoate
Step 1 of 2: 3-methyl-2-oxobutanoate hydroxymethyltransferase 1, gene panB1 (blr1626), UniProt Q89TZ6, EC 2.1.2.11
  (6R)-5,10-methylene-5,6,7,8-tetrahydrofolate + 3-methyl-2-oxobutanoate + H2O = 2-dehydropantoate + (6S)-5,6,7,8-tetrahydrofolate [RHEA:11824]
  Cofactors: Mg(2+)
  Location: Cytoplasm
  Function: Catalyzes the reversible reaction in which hydroxymethyl group from 5,10-methylenetetrahydrofolate is transferred onto alpha-ketoisovalerate to form ketopantoate.
  Evidence for the pathway: by sequence model
Step 1 of 2: 3-methyl-2-oxobutanoate hydroxymethyltransferase 2, gene panB2 (blr2101), UniProt Q9AMS0, EC 2.1.2.11
  (6R)-5,10-methylene-5,6,7,8-tetrahydrofolate + 3-methyl-2-oxobutanoate + H2O = 2-dehydropantoate + (6S)-5,6,7,8-tetrahydrofolate [RHEA:11824]
  Cofactors: Mg(2+)
  Location: Cytoplasm
  Function: Catalyzes the reversible reaction in which hydroxymethyl group from 5,10-methylenetetrahydrofolate is transferred onto alpha-ketoisovalerate to form ketopantoate.
  Evidence for the pathway: by sequence model
Step 1 of 2: 3-methyl-2-oxobutanoate hydroxymethyltransferase 3, gene panB3 (blr4048), UniProt Q89MZ4, EC 2.1.2.11
  (6R)-5,10-methylene-5,6,7,8-tetrahydrofolate + 3-methyl-2-oxobutanoate + H2O = 2-dehydropantoate + (6S)-5,6,7,8-tetrahydrofolate [RHEA:11824]
  Cofactors: Mg(2+)
  Location: Cytoplasm
  Evidence for the pathway: by sequence model

Sub-pathway: beta-alanine from L-aspartate
Step 1 of 1: Aspartate 1-decarboxylase, gene panD (blr2096), UniProt Q9AMS6, EC 4.1.1.11
  L-aspartate + H(+) = beta-alanine + CO2 [RHEA:19497]
  Cofactors: pyruvate
  Location: Cytoplasm
  Evidence for the pathway: by sequence model

Sub-pathway: (R)-pantothenate from (R)-pantoate and beta-alanine
Step 1 of 1: Pantothenate synthetase 1, gene panC1 (blr2102), UniProt Q9AMR9, EC 6.3.2.1
  (R)-pantoate + beta-alanine + ATP = (R)-pantothenate + AMP + diphosphate + H(+) [RHEA:10912]
  Location: Cytoplasm
  Function: Catalyzes the condensation of pantoate with beta-alanine in an ATP-dependent reaction via a pantoyl-adenylate intermediate.
  Evidence for the pathway: by sequence model
Step 1 of 1: Pantothenate synthetase 2, gene panC2 (blr5162), UniProt Q89JV7, EC 6.3.2.1
  (R)-pantoate + beta-alanine + ATP = (R)-pantothenate + AMP + diphosphate + H(+) [RHEA:10912]
  Location: Cytoplasm
  Function: Catalyzes the condensation of pantoate with beta-alanine in an ATP-dependent reaction via a pantoyl-adenylate intermediate.
  Evidence for the pathway: by sequence model
